DAG1: innate immunity interactions
Curated in InnateDB. Organism: Homo sapiens.

- DAG1 interacts with ELAVL1 (physical association; DAG1 rna). anti bait coimmunoprecipitation, epithelial cell, cervical cancer cell line, PMID 19322201